PAN3: pathway-derived functional interactions
Reactome functional interaction network. Organism: Homo sapiens.

PAN3 acts on [catalysis] EIF4A1, EIF4A2, EIF4A3, EIF4B, EIF4E, EIF4G1, PABPC1, PAIP1.
PAN3 is functionally linked, without direction, to [same complex] PAN2.